Dissection, Blood Vessel
Organism: Homo sapiens
Source: DisGeNet, disease

Members (5):
1. AGT, COL1A1, SMAD3, TGFBR1, TGFBR2